Curated chemical-gene interactions, Comparative Toxicogenomics Database
Organism: Ovis aries

Interactions in context:
- the compound inhibits the reaction [LHB protein results in increased chemical synthesis of Progesterone] (PMID 22875961)

Compound: trilostane (MeSH C009954)
